Kinetic measurements of one enzymatic reaction
Escherichia coli: diaminopropionate ammonia-lyase (EC 4.3.1.15), ygeX (P66899). Source: Characterization of recombinant diaminopropionate ammonia-lyase from Escherichia coli and Salmonella typhimurium (PMID 12821154).
  - forward direction; rate law Michaelis-Menten; recombinant; pH 7.5, 37 °C; Vmax 0.00135 ± 0.0002667 mol s^-1 g^-1, Km(2,3-Diaminopropanoate) 0.00017 ± 4e-05 M, kcat/Km(2,3-Diaminopropanoate) 3.44e+05 M^-1 s^-1, concentration(2,3-Diaminopropanoate) 0 to 0.0001 M, kcat 58.6 s^-1
Salmonella typhimurium: diaminopropionate ammonia-lyase (EC 4.3.1.15), dpaL (P40817). Source: Characterization of recombinant diaminopropionate ammonia-lyase from Escherichia coli and Salmonella typhimurium (PMID 12821154).
  - forward direction; rate law Michaelis-Menten; recombinant; pH 7.5, 37 °C; kcat/Km(2,3-Diaminopropanoate) 4.55e+05 M^-1 s^-1, concentration(2,3-Diaminopropanoate) 0 to 0.0001 M, Vmax 0.0034 ± 0.0003333 mol s^-1 g^-1, Km(2,3-Diaminopropanoate) 0.00033 ± 0.0001 M, kcat 150 s^-1

Reaction: H2O + 2,3-Diaminopropanoate <-> Pyruvate + 2 NH3 (SABIO-RK)